N1b-N1y:*-C1x:C1c+C8y-C1y+C8y; N1x-N1y:*-C1x:C1y+C8y-C1y+C8y
KEGG reaction class RC01583 (atom-type changes at the reaction centre, the different atoms and the matched atoms)

## Substrate-product pairs
- 5,6,7,8-Tetrahydromethanopterin / 5,10-Methylenetetrahydromethanopterin

## Reactions
- 5,6,7,8-Tetrahydromethanopterin + Formaldehyde <=> 5,10-Methylenetetrahydromethanopterin + H2O (R08058)
- L-Serine + 5,6,7,8-Tetrahydromethanopterin <=> 5,10-Methylenetetrahydromethanopterin + Glycine + H2O (R09099)

## Pathways
- Methane metabolism (rn00680)
- Metabolic pathways (rn01100)

## Orthologs
- glycine hydroxymethyltransferase [EC:2.1.2.1] (K00600)
- 5,6,7,8-tetrahydromethanopterin hydro-lyase [EC:4.2.1.147] (K10713)
- bifunctional enzyme Fae/Hps [EC:4.2.1.147 4.1.2.43] (K13812)
